Reaction: NAD+ + H2O + 3alpha,7alpha-Dihydroxy-5beta-cholestan-26-al <-> NADH + H+ + 3alpha,7alpha-Dihydroxy-5beta-cholestanate (SABIO-RK)
Pathways: Primary bile acid biosynthesis
KEGG Reaction: R04506